Involvement of Oxidative Stress and the JNK Pathway in Glucose Toxicity
Involvement of Oxidative Stress and the JNK Pathway in Glucose Toxicity. Hideaki Kaneto, et al. Rev Diabet Stud. 2004 Winter;1(4):165-174. PMC1783693, F3

The JNK pathway in the liver is activated by factors such as oxidative stress, free fatty acids (FFAs), and TNF-α. The levels of these factors are elevated under obese diabetic conditions. Serine phosphorylation of insulin receptor substrate-1 (IRS-1) inhibits insulin-stimulated tyrosine phosphorylation of IRS-1 and leads to an increase in insulin resistance. Expression of wild type JNK in the liver of normal mice decreased insulin sensitivity. Suppression of the JNK pathway by the treatment with Ad-DN-JNK enhances insulin signaling which leads to a decrease in gluconeogenesis and amelioration of glucose tolerance.

Text mining of the figure suggests these Homo sapiens genes: TNF, MAPK10, IRS1, TYR, MAPK8, MAPK9
